# Lymphatic Metastasis
Organism: Homo sapiens
Source: DisGeNet, disease

Members (15):
ANGPTL4, ANXA1, AQP3, ERBB2, FOXP1, ING4, KISS1, MSLN, MT1A, RASSF2, SFN, SHBG, SOD2, STAT3, TSHR